Possible Homo sapiens genes, matched automatically to the figure's text: RAC1, NOX3, NCF2, NCF4, DUOX2, NCF1, NOX5, DUOX1, PIK3R6, CYBA, CYBB, NOS3, NOX1, NOX4, PIK3R5, PIK3R4, PIK3CD, PIK3CA, PIK3R3, PIK3CG, PIK3CB

Caption: Normal endothelial function versus endothelial dysfunction. Schematic overview of nitric oxide (NO) production and relaxation of Vascular Smooth Muscle Cells (VSMC). In response to increased shear stress or as a result of insulin signaling, the phosphoinositol 3 kinase (PI3K)/akt pathway is activated leading to phosphorylation of endothelial Nitric Oxide Synthase (eNOS). eNOS, together with the necessary cofactor tetrahydrobiopterin (BH4), converts L-arginine to L-citrulline and NO. NO activates guanylyl cyclase, which induces smooth muscle relaxation, through increased production of cyclic Guanosine MonoPhosphate (cGMP). Superoxide reduced NO bioavailability by reacting with NO to form peroxynitrite (ONOO−), which has strong oxidant properties. Endothelial dysfunction in obese children is characterized by insulin resistance impairing insulin-mediated NO production and subsequent vasodilation. Furthermore, oxidized LDL and ADMA are inhibitors of eNOS activation. In the situation of diminished availability of BH4, eNOS becomes “uncoupled” and paradoxically leads to increased reactive oxygen species (ROS) generation, which also contributes to reduced bioavailability of NO and vasoconstriction. ADMA, Asymmetric DiMethylArginine; PI3K, PhosphatidylInositol 3-Kinase; BH4, tetrahydrobiopterin; eNOS, endothelial Nitric Oxide Synthase; O2−, superoxide; ONOO−, peroxynitrite; GTP, Guanosine TriPhosphate; cGMP, cyclic Guanylyl MonoPhosphate; NADPH oxidase, Nicotinamide Adenine Dinucleotide Phosphate oxidase; OxLDL, Oxidized Low-Density Lipoprotein Cholesterol.
Paper: Assessment of Endothelial Dysfunction in Childhood Obesity and Clinical Use. Luc Bruyndonckx, et al. Oxid Med Cell Longev. 2013;2013:174782. PMC3649697, Figure 1
Pathway figure: Normal endothelial function versus endothelial dysfunction
